enabled by WHI3 Scer
Organism: Saccharomyces cerevisiae S288C
Type: Gene Ontology causal activity model

Other statements:
- WHI3 (located in endoplasmic reticulum membrane) [PMID 35085498]

Gene products: WHI3